Curated chemical-gene interactions, Comparative Toxicogenomics Database (part 1 of 3)
Organism: Homo sapiens

The compound results in increased expression of mRNA:
- CYP11A1, CYP11B1, CYP11B2, CYP17A1, CYP19A1, CYP21A2, HMGCR, HSD3B2, NR5A1, STAR (PMID 35987080)
- ABCC2, GSTA1, GSTA2, GSTA3, GSTA4 (PMID 26049102)
- HIF1A, VEGFA (PMID 18591213)
- BDNF (PMID 19189864)
- FOS (PMID 7798212)
- IL23A (PMID 19273625)
- PNPLA6 (PMID 20380879)
- POMC (PMID 1325994)
- REN (PMID 9256163)
- SOD2 (PMID 12093828)
- SREBF2 (PMID 38603619)

The compound results in decreased expression of mRNA:
- ADM, STAR (PMID 19253104)
- HSD17B1 (PMID 35987080)
- IL13 (PMID 16083514)
- MYC (PMID 7798212)
- PDGFA (PMID 1650039)

The compound affects the expression of protein:
- GDF3, NEUROG1, PAX6, POU5F1, SOX1 (PMID 31400064)
- FOS (PMID 9187264)

The compound results in increased expression of protein:
- ABCC2, JUN (PMID 26049102)
- FOS (PMID 9187264)
- ID1 (PMID 20522807)
- NR5A1 (PMID 35987080)

The compound affects the expression of mRNA:
- GDF3, NEUROG1, PAX6, POU5F1, SOX1 (PMID 31400064)

The compound results in decreased expression of protein:
- BCL2 (PMID 10697531)
- IL2RA (PMID 1709825)
- MYC (PMID 9187264)
- TFRC (PMID 2989362)

The compound results in increased expression of protein modified form:
- ATF2, JUN (PMID 26049102)
- POMC (PMID 1325994)

The compound results in increased activity of protein:
- ABCC2 (PMID 29052767)
- SOD2 (PMID 12093828)

The compound results in increased phosphorylation of protein:
- ATF2 (PMID 26049102)
- HSPB1 (PMID 7541446)

The compound affects the localization of protein:
- CTBP1, CTBP2 (PMID 18184656)

The compound results in decreased secretion of protein:
- IL13, LTC4S (PMID 16083514)

The compound results in increased expression of:
- IGFBP1 (PMID 12093828)

The compound results in decreased expression of:
- IL10 (PMID 19273625)

The compound results in decreased activity of protein:
- RB1 (PMID 10697531)

The compound results in increased secretion of protein:
- REN (PMID 9256163)

Interactions in context:
- the compound promotes the reaction [ATF2 protein binds to ABCC2 promoter] (PMID 26049102)
- the compound promotes the reaction [JUN protein binds to ABCC2 promoter] (PMID 26049102)
- the compound results in increased activity of and affects the localization of ABCC2 protein (PMID 29052767)
- Dactinomycin inhibits the reaction [the compound results in increased expression of ABCC2 mRNA] (PMID 26049102)
- KT 5720 inhibits the reaction [the compound affects the localization of ABCC2 protein] (PMID 29052767)
- KT 5720 inhibits the reaction [the compound results in increased expression of ABCC2 mRNA] (PMID 26049102)
- KT 5720 inhibits the reaction [the compound results in increased expression of ABCC2 protein] (PMID 26049102)
- N-(2-(4-bromocinnamylamino)ethyl)-5-isoquinolinesulfonamide inhibits the reaction [the compound results in increased expression of ABCC2 protein] (PMID 26049102)
- verlukast inhibits the reaction [the compound results in increased activity of ABCC2 protein] (PMID 29052767)
- [Estradiol co-treated with the compound co-treated with Medroxyprogesterone Acetate] results in decreased expression of ADAMTS1 mRNA (PMID 20823114)
- AGT protein promotes the reaction [[Medroxyprogesterone Acetate co-treated with the compound] results in increased expression of and results in increased localization of FOXO1 protein] (PMID 36682589)
- AGT protein promotes the reaction [[Medroxyprogesterone Acetate co-treated with the compound] results in increased secretion of PRL protein] (PMID 36682589)
- Losartan inhibits the reaction [AGT protein promotes the reaction [[Medroxyprogesterone Acetate co-treated with the compound] results in increased secretion of PRL protein]] (PMID 36682589)
- [Estradiol co-treated with the compound co-treated with Medroxyprogesterone Acetate] results in increased expression of AK5 mRNA (PMID 20823114)
- [Estradiol co-treated with the compound co-treated with Medroxyprogesterone Acetate] results in increased expression of ANTXR1 mRNA (PMID 20823114)
- [Estradiol co-treated with the compound co-treated with Medroxyprogesterone Acetate] results in decreased expression of ANXA2 mRNA (PMID 20823114)
- [Estradiol co-treated with the compound co-treated with Medroxyprogesterone Acetate] results in decreased expression of ANXA2P3 mRNA (PMID 20823114)
- [Estradiol co-treated with the compound co-treated with Medroxyprogesterone Acetate] results in decreased expression of ARHGEF2 mRNA (PMID 20823114)
- the compound inhibits the reaction [Ketoconazole inhibits the reaction [Dinoprostone results in increased phosphorylation of ATF1 protein]] (PMID 12164941)
- the compound promotes the reaction [JUN protein binds to ATF2 protein] (PMID 26049102)
- KT 5720 inhibits the reaction [the compound results in increased expression of ATF2 protein modified form] (PMID 26049102)
- [Estradiol co-treated with the compound co-treated with Medroxyprogesterone Acetate] results in increased expression of ATP11A mRNA (PMID 20823114)
- [Estradiol co-treated with the compound co-treated with Medroxyprogesterone Acetate] results in decreased expression of ATP2B1 mRNA (PMID 20823114)
- [Estradiol co-treated with the compound co-treated with Medroxyprogesterone Acetate] results in increased expression of ATP6V0C mRNA (PMID 20823114)
- adenosine-3',5'-cyclic phosphorothioate inhibits the reaction [the compound inhibits the reaction [Lipopolysaccharides results in increased expression of BAX protein]] (PMID 16822680)
- the compound inhibits the reaction [Lipopolysaccharides results in increased expression of BAX protein] (PMID 16822680)
- [Estradiol co-treated with the compound co-treated with Medroxyprogesterone Acetate] results in decreased expression of BCAT1 mRNA (PMID 20823114)
- [Estradiol co-treated with the compound co-treated with Medroxyprogesterone Acetate] results in increased expression of BCKDK mRNA (PMID 20823114)
- adenosine-3',5'-cyclic phosphorothioate inhibits the reaction [the compound inhibits the reaction [Lipopolysaccharides results in decreased expression of BCL2 protein]] (PMID 16822680)
- the compound inhibits the reaction [Lipopolysaccharides results in decreased expression of BCL2 protein] (PMID 16822680)
- [Estradiol co-treated with the compound co-treated with Medroxyprogesterone Acetate] results in increased expression of BCL2L13 mRNA (PMID 20823114)
- 1-bromopropane inhibits the reaction [the compound results in increased expression of BDNF mRNA] (PMID 19189864)
- [the compound co-treated with 1-Methyl-3-isobutylxanthine co-treated with EGF protein co-treated with FGF2 protein co-treated with NGF protein co-treated with BDNF protein] results in increased expression of ENO2 mRNA (PMID 29698629)
- [the compound co-treated with 1-Methyl-3-isobutylxanthine co-treated with EGF protein co-treated with FGF2 protein co-treated with NGF protein co-treated with BDNF protein] results in increased expression of MAP2 mRNA (PMID 29698629)
- [the compound co-treated with 1-Methyl-3-isobutylxanthine co-treated with EGF protein co-treated with FGF2 protein co-treated with NGF protein co-treated with BDNF protein] results in increased expression of NEFL mRNA (PMID 29698629)
- [the compound co-treated with 1-Methyl-3-isobutylxanthine co-treated with EGF protein co-treated with FGF2 protein co-treated with NGF protein co-treated with BDNF protein] results in increased expression of NEFM mRNA (PMID 29698629)
- [Estradiol co-treated with the compound co-treated with Medroxyprogesterone Acetate] results in increased expression of BET1L mRNA (PMID 20823114)
- [Estradiol co-treated with the compound co-treated with Medroxyprogesterone Acetate] results in decreased expression of BICD1 mRNA (PMID 20823114)
- the compound inhibits the reaction [BMP4 protein results in increased expression of SMAD6 mRNA] (PMID 20522807)
- [Estradiol co-treated with the compound co-treated with Medroxyprogesterone Acetate] results in increased expression of BSND mRNA (PMID 20823114)
- [Estradiol co-treated with the compound co-treated with Medroxyprogesterone Acetate] results in increased expression of C1R mRNA (PMID 20823114)
- [Estradiol co-treated with the compound co-treated with Medroxyprogesterone Acetate] results in decreased expression of CALM1 mRNA (PMID 20823114)
- [Estradiol co-treated with the compound co-treated with Medroxyprogesterone Acetate] results in decreased expression of CAPN2 mRNA (PMID 20823114)
- the compound inhibits the reaction [CASP3 protein results in increased cleavage of RB1 protein] (PMID 10697531)
- the compound promotes the reaction [Hydroxyurea results in increased activity of CASP3 protein] (PMID 10697531)
- [Estradiol co-treated with the compound co-treated with Medroxyprogesterone Acetate] results in increased expression of CAST mRNA (PMID 20823114)
- [Estradiol co-treated with the compound co-treated with Medroxyprogesterone Acetate] results in decreased expression of CAV2 mRNA (PMID 20823114)
- the compound inhibits the reaction [lipopolysaccharide, Escherichia coli O111 B4 results in increased expression of CCL3 protein] (PMID 12538206)
- [Estradiol co-treated with the compound co-treated with Medroxyprogesterone Acetate] results in increased expression of CCN2 mRNA (PMID 20823114)
- [Estradiol co-treated with Medroxyprogesterone Acetate co-treated with the compound co-treated with Decitabine] results in increased expression of CCNB1 mRNA (PMID 22534328)
- [Estradiol co-treated with Medroxyprogesterone Acetate co-treated with the compound] results in increased expression of CCNB1 protein (PMID 22534328)
- [Estradiol co-treated with Medroxyprogesterone Acetate co-treated with the compound co-treated with Decitabine] affects the expression of CCND1 protein (PMID 22534328)
- [Estradiol co-treated with Medroxyprogesterone Acetate co-treated with the compound co-treated with Decitabine] results in decreased expression of CCND1 mRNA (PMID 22534328)
- [Estradiol co-treated with Medroxyprogesterone Acetate co-treated with the compound] results in decreased expression of CCND1 mRNA (PMID 22534328)
- [Estradiol co-treated with Medroxyprogesterone Acetate co-treated with the compound] results in decreased expression of CCND1 protein (PMID 22534328)
- the compound inhibits the reaction [Lipopolysaccharides results in increased expression of CD80 protein] (PMID 12538815)
- [Estradiol co-treated with the compound co-treated with Medroxyprogesterone Acetate] results in decreased expression of CDC42BPA mRNA (PMID 20823114)
- [Estradiol co-treated with the compound co-treated with Medroxyprogesterone Acetate] results in increased expression of CDKN1A mRNA (PMID 20823114)
- [Estradiol co-treated with Medroxyprogesterone Acetate co-treated with the compound co-treated with Decitabine] results in increased expression of CDKN1A mRNA (PMID 22534328)
- [Estradiol co-treated with Medroxyprogesterone Acetate co-treated with the compound] results in increased expression of CDKN1A protein (PMID 22534328)
- [Estradiol co-treated with the compound co-treated with Medroxyprogesterone Acetate] results in decreased expression of CEBPZ mRNA (PMID 20823114)
- [Estradiol co-treated with the compound co-treated with Medroxyprogesterone Acetate] results in increased expression of CNGB1 mRNA (PMID 20823114)
- the compound inhibits the reaction [TGFB1 protein results in increased expression of COL1A1 mRNA] (PMID 11576339, 16430859)
- the compound inhibits the reaction [TGFB1 protein results in increased expression of COL3A1 mRNA] (PMID 11576339)
- [Estradiol co-treated with the compound co-treated with Medroxyprogesterone Acetate] results in decreased expression of COL6A2 mRNA (PMID 20823114)
- [Estradiol co-treated with the compound co-treated with Medroxyprogesterone Acetate] results in decreased expression of COL6A3 mRNA (PMID 20823114)
- [Estradiol co-treated with the compound co-treated with Medroxyprogesterone Acetate] results in increased expression of COX6A2 mRNA (PMID 20823114)
- [Estradiol co-treated with the compound co-treated with Medroxyprogesterone Acetate] results in increased expression of CPLX1 mRNA (PMID 20823114)
- the compound inhibits the reaction [Ketoconazole inhibits the reaction [Dinoprostone results in increased phosphorylation of CREB1 protein]] (PMID 12164941)
- [Doxycycline co-treated with the compound co-treated with GDNF protein] affects the phosphorylation of CREB1 protein (PMID 36565944)
- [Doxycycline co-treated with the compound co-treated with GDNF protein] affects the reaction [CREB1 protein binds to NR4A1 promoter] (PMID 36565944)
- methylmercuric chloride affects the reaction [[Doxycycline co-treated with the compound co-treated with GDNF protein] affects the phosphorylation of CREB1 protein] (PMID 36565944)
- methylmercuric chloride affects the reaction [[Doxycycline co-treated with the compound co-treated with GDNF protein] affects the reaction [CREB1 protein binds to NR4A1 promoter]] (PMID 36565944)
- the compound promotes the reaction [CREBBP protein binds to SOD2 promoter] (PMID 20685861)
- [Doxycycline co-treated with the compound co-treated with GDNF protein] affects the reaction [CREBBP protein binds to NR4A1 promoter] (PMID 36565944)
- methylmercuric chloride affects the reaction [[Doxycycline co-treated with the compound co-treated with GDNF protein] affects the reaction [CREBBP protein binds to NR4A1 promoter]] (PMID 36565944)
- [Estradiol co-treated with the compound co-treated with Medroxyprogesterone Acetate] results in decreased expression of CREM mRNA (PMID 20823114)
- the compound promotes the reaction [Tretinoin results in increased expression of CSF1R mRNA] (PMID 8445950)
- the compound inhibits the reaction [CTBP1 protein binds to KAT2A protein] (PMID 18184656)
- the compound inhibits the reaction [CTBP1 protein binds to NR5A1 protein] (PMID 18184656)
- the compound promotes the reaction [CTBP1 protein binds to CTBP2 protein] (PMID 18184656)
- [Estradiol co-treated with the compound co-treated with Medroxyprogesterone Acetate] results in decreased expression of CTPS2 mRNA (PMID 20823114)
- the compound promotes the reaction [Lipopolysaccharides results in increased expression of CXCL8 protein] (PMID 9258252)
- [Estradiol co-treated with the compound co-treated with Medroxyprogesterone Acetate] results in increased expression of CYB5D1 mRNA (PMID 20823114)
- fluorene-9-bisphenol inhibits the reaction [the compound results in increased expression of CYP11A1 mRNA] (PMID 35987080)
- fluorene-9-bisphenol inhibits the reaction [the compound results in increased expression of CYP11B1 mRNA] (PMID 35987080)
- fluorene-9-bisphenol affects the reaction [the compound results in increased expression of CYP11B2 mRNA] (PMID 35987080)
- fluorene-9-bisphenol inhibits the reaction [the compound results in increased expression of CYP17A1 mRNA] (PMID 35987080)
- fluorene-9-bisphenol inhibits the reaction [the compound results in increased expression of CYP19A1 mRNA] (PMID 35987080)
- fluorene-9-bisphenol inhibits the reaction [the compound results in increased expression of CYP21A2 mRNA] (PMID 35987080)
- the compound promotes the reaction [CYP2E1 protein results in increased oxidation of 4-nitrophenol] (PMID 8531136)
- Azacitidine promotes the reaction [[Estradiol co-treated with the compound co-treated with Medroxyprogesterone Acetate] results in increased expression of DCN protein] (PMID 20823114)
- [Estradiol co-treated with the compound co-treated with Medroxyprogesterone Acetate] results in increased expression of DCN protein (PMID 20823114)
- [Estradiol co-treated with the compound co-treated with Medroxyprogesterone Acetate] results in increased expression of DDX27 mRNA (PMID 20823114)
- [Estradiol co-treated with the compound co-treated with Medroxyprogesterone Acetate co-treated with Azacitidine] results in increased expression of DES mRNA (PMID 20823114)
- [Estradiol co-treated with the compound co-treated with Medroxyprogesterone Acetate] results in decreased expression of DHX9 mRNA (PMID 20823114)
- [Estradiol co-treated with the compound co-treated with Medroxyprogesterone Acetate] results in decreased expression of DIO2 mRNA (PMID 20823114)
- [Estradiol co-treated with the compound co-treated with Medroxyprogesterone Acetate] results in decreased expression of DTYMK mRNA (PMID 20823114)
- [Estradiol co-treated with the compound co-treated with Medroxyprogesterone Acetate] results in increased expression of EDA mRNA (PMID 20823114)
- [Estradiol co-treated with the compound co-treated with Medroxyprogesterone Acetate] results in decreased expression of EEF1A1 mRNA (PMID 20823114)
- [Estradiol co-treated with the compound co-treated with Medroxyprogesterone Acetate] results in increased expression of EFEMP1 mRNA (PMID 20823114)
- [Estradiol co-treated with the compound co-treated with Medroxyprogesterone Acetate] results in increased expression of EGR2 mRNA (PMID 20823114)
- [Estradiol co-treated with the compound co-treated with Medroxyprogesterone Acetate] results in decreased expression of EIF3LP3 mRNA (PMID 20823114)
- [Estradiol co-treated with the compound co-treated with Medroxyprogesterone Acetate] results in increased expression of EPB41L4A mRNA (PMID 20823114)
- [Estradiol co-treated with the compound co-treated with Medroxyprogesterone Acetate] results in increased expression of EPHA3 mRNA (PMID 20823114)
- [Estradiol co-treated with the compound co-treated with Medroxyprogesterone Acetate] results in decreased expression of EYA1 mRNA (PMID 20823114)
- [Doxycycline co-treated with the compound co-treated with GDNF protein] affects the reaction [EZH2 protein binds to NR4A1 promoter] (PMID 36565944)
- methylmercuric chloride affects the reaction [[Doxycycline co-treated with the compound co-treated with GDNF protein] affects the reaction [EZH2 protein binds to NR4A1 promoter]] (PMID 36565944)
- [Estradiol co-treated with the compound co-treated with Medroxyprogesterone Acetate] results in decreased expression of FADS2 mRNA (PMID 20823114)
- [Estradiol co-treated with the compound co-treated with Medroxyprogesterone Acetate] results in increased expression of FBXO11 mRNA (PMID 20823114)
- [Estradiol co-treated with the compound co-treated with Medroxyprogesterone Acetate] results in increased expression of FBXW5 mRNA (PMID 20823114)
- [Estradiol co-treated with the compound co-treated with Medroxyprogesterone Acetate] results in decreased expression of FGD1 mRNA (PMID 20823114)
- FGF9 protein inhibits the reaction [the compound promotes the reaction [IGF1 protein results in increased abundance of Estradiol]] (PMID 22798350)
- FGF9 protein inhibits the reaction [IGF1 protein promotes the reaction [the compound results in increased abundance of Progesterone]] (PMID 22798350)
- FGF9 protein promotes the reaction [the compound results in increased abundance of Progesterone] (PMID 22798350)
- [Estradiol co-treated with the compound co-treated with Medroxyprogesterone Acetate] results in decreased expression of FILIP1L mRNA (PMID 20823114)
- [Estradiol co-treated with the compound co-treated with Medroxyprogesterone Acetate] results in decreased expression of FN1 mRNA (PMID 20823114)
- [Estradiol co-treated with the compound co-treated with Medroxyprogesterone Acetate co-treated with Azacitidine] results in increased expression of FOXO1 mRNA (PMID 20823114)
- [Estradiol co-treated with the compound co-treated with Medroxyprogesterone Acetate] results in increased expression of FOXO1 mRNA (PMID 20823114)
- [Medroxyprogesterone Acetate co-treated with the compound] results in increased expression of and results in increased localization of FOXO1 protein (PMID 36682589)
- [Estradiol co-treated with the compound co-treated with Medroxyprogesterone Acetate] results in increased expression of FSCN2 mRNA (PMID 20823114)
- [Estradiol co-treated with the compound co-treated with Medroxyprogesterone Acetate] results in decreased expression of GARS1 mRNA (PMID 20823114)
- [Estradiol co-treated with the compound co-treated with Medroxyprogesterone Acetate] results in increased expression of GBE1 mRNA (PMID 20823114)
- [Estradiol co-treated with the compound co-treated with Medroxyprogesterone Acetate] results in decreased expression of GBP2 mRNA (PMID 20823114)
- [Estradiol co-treated with the compound co-treated with Medroxyprogesterone Acetate] results in decreased expression of GCNT2 mRNA (PMID 20823114)
- bisphenol A affects the reaction [the compound affects the expression of GDF3 mRNA] (PMID 31400064)
- bisphenol A affects the reaction [the compound affects the expression of GDF3 protein] (PMID 31400064)
- Methylmercury Compounds affects the reaction [the compound affects the expression of GDF3 mRNA] (PMID 31400064)
- Methylmercury Compounds affects the reaction [the compound affects the expression of GDF3 protein] (PMID 31400064)
- Paraquat affects the reaction [the compound affects the expression of GDF3 mRNA] (PMID 31400064)
- Paraquat affects the reaction [the compound affects the expression of GDF3 protein] (PMID 31400064)
- [Doxycycline co-treated with the compound co-treated with GDNF protein] affects the expression of NR4A1 mRNA (PMID 36565944)
- [Doxycycline co-treated with the compound co-treated with GDNF protein] affects the expression of NR4A1 protein (PMID 36565944)
- [Doxycycline co-treated with the compound co-treated with GDNF protein] affects the methylation of NR4A1 promoter (PMID 36565944)
- methylmercuric chloride affects the reaction [[Doxycycline co-treated with the compound co-treated with GDNF protein] affects the expression of NR4A1 mRNA] (PMID 36565944)
- methylmercuric chloride affects the reaction [[Doxycycline co-treated with the compound co-treated with GDNF protein] affects the expression of NR4A1 protein] (PMID 36565944)

Compound: Bucladesine (MeSH D003994)
